A KEGG ortholog group

## Pathways
Wnt signaling pathway (map04310)

## Diseases
Hypotrichosis (H00786)

Name of this ortholog: protein APCDD1
KEGG ortholog K25812
Symbol: APCDD1

## Genes in model organisms
Homo sapiens (human): APCDD1, APCDD1L
Mus musculus (house mouse): Apcdd1
Rattus norvegicus (rat): Apcdd1l, Apcdd1
Danio rerio (zebrafish): apcdd1l, LOC100332639

## Cross-references
GO: 0017147

## References
Takahashi M et al. Isolation of a novel human gene, APCDD1, as a direct target of the beta-Catenin/T-cell factor 4 complex with probable involvement in colorectal carcinogenesis. Cancer Res 62:5651-6 (2002)
